Biosynthetic pathway to the novel salinosporamide A PKS extender unit chloroethylmalonyl-CoA (47) from (S)-adenosyl-L-methionine (48)
Salinosporamide Natural Products: Potent 20S Proteasome Inhibitors as Promising Cancer Chemotherapeutics. Tobias A. M. Gulder, et al. Angew Chem Int Ed Engl. ;49(49):9346-9367. PMC3103133, SF6
